# Interferon alfa-n1 (USAN)
KEGG drug D04552
Also called: alfa-Interferon; Well-feron (TN)

Efficacy
- Antineoplastic, Biological response modifier

Targets
- IFNAR1
- IFNAR2

Pathways of the targets
- Cytokine-cytokine receptor interaction (hsa04060)
- Toll-like receptor signaling pathway (hsa04620)
- JAK-STAT signaling pathway (hsa04630)
- Natural killer cell mediated cytotoxicity (hsa04650)

Interactions
- Drug interaction

Class
- Immunological agent
- DG01752  Interferone

Classification
- Anatomical Therapeutic Chemical (ATC) classification > L ANTINEOPLASTIC AND IMMUNOMODULATING AGENTS > L03 IMMUNOSTIMULANTS > L03A IMMUNOSTIMULANTS > L03AB Interferons > L03AB06 Interferon alfa-n1
- Drug groups > Immunological agent > DG01752  Interferone > DG01750  Interferon alpha
- Target-based classification of drugs > Signaling molecules and receptors > Cytokine receptors > Interferon receptors > IFNAR1
- Target-based classification of drugs > Signaling molecules and receptors > Cytokine receptors > Interferon receptors > IFNAR2

Comment
- ATC code: L03AB06
- Chemical structure group: DG01750
- Product (DG01750): D03305<JP>

Cross-references
- CAS: 308067-63-2
- PubChem: 47206397
